Ortholog: aerolysin-like pore-forming protein
KEGG ortholog K29265
Symbol: LIN-24
